MNXR181828: aldehyde dehydrogenase [NAD(P)+]

Reaction: NADH + pentadecanoate = NAD(+) + (11R)-dihydroartemisinic aldehyde + H2O
Not balanced or not checked.
Compounds:
- NADH (MNXM10; chebi:57945), C21H27N7O14P2, charge -2, SMILES NC(=O)C1=CN([C@@H]2O[C@H](COP(=O)([O-])OP(=O)([O-])OC[C@H]3O[C@@H](N4C=NC5=C4N=CN=C5N)[C@H](O)[C@@H]3O)[C@@H](O)[C@H]2O)C=CC1
- pentadecanoate (MNXM12597; chebi:78795), C15H29O2, charge -1, SMILES CCCCCCCCCCCCCCC(=O)[O-]
- NAD(+) (MNXM8; chebi:57540), C21H26N7O14P2, charge -1, SMILES NC(=O)C1=CC=C[N+]([C@@H]2O[C@H](COP(=O)([O-])OP(=O)([O-])OC[C@H]3O[C@@H](N4C=NC5=C4N=CN=C5N)[C@H](O)[C@@H]3O)[C@@H](O)[C@H]2O)=C1
- (11R)-dihydroartemisinic aldehyde (MNXM9378; chebi:64691), C15H24O, charge 0, SMILES CC1=C[C@H]2[C@@H](CC1)[C@H](C)CC[C@H]2[C@@H](C)C=O
- H2O (WATER; mnx:WATER), H2O, charge 0, SMILES [H]O[H]
EC numbers: 1.2.1.5 (aldehyde dehydrogenase [NAD(P)(+)])

The same reaction in each source database:
- ModelSEED rxn36513 (aldehyde dehydrogenase [NAD(P)+]; ALDEHYDE-DEHYDROGENASE-NADORNOP+-RXN.c.metaexp.CPD-7558_CPD-8462_NAD_NADH; ALDH; aldehyde:NAD(P)+ oxidoreductase): H2O + NAD + 4 H+ + (11R)-dihydroartemisinic aldehyde = NADH + Pentadecylic acid
